Pathway figure: Therapeutic role of miRNA in accelerating wound healing by targeting the PI3K/AKT signaling pathway
Paper: Extracellular vesicle microRNA cargoes: candidates for diagnosis and targeted therapy of cutaneous wound healing. Mai Thi Le, et al. Ann Med. 2025 Jul 24;57(1). PMC12551403, F2
Possible Homo sapiens genes, matched automatically to the figure's text: PPARG, SPRY2, SPRY1, PTEN, MTOR, APAF1

Caption: Therapeutic role of miRNA in accelerating wound healing by targeting the PI3K/AKT signaling pathway. Dysregulation of the PI3K/AKT pathway is commonly found at wound sites, with proteins in this pathway being overexpressed (blue) or downregulated (red). Utilizing these miRNAs to silence abnormally upregulated proteins (blue) can indirectly activate wound healing-stimulated proteins (red), thereby triggering the PI3K signaling pathway. This pathway includes numerous Sub-pathways, such as mTOR, eNOS, RAS/RAF, and NF-κB. The mTOR niche is shown to be primarily responsible for supporting keratinocyte migration, proliferation, and invasion, whereas eNOS contributes to enhanced endothelial cell vascularization. Furthermore, the RAS/RAF Sub-pathway promotes cell survival and proliferation, whereas NF-kB induces apoptosis. As a result, miRNA-mediated activation of the PI3K/AKT pathway and its Sub-pathways plays an important role in accelerating wound healing and paves the way for potential therapeutic applications in regenerative medicine and cutaneous wound care. The black line indicates the activation, while the red line indicates the inhibition
